Organism: Bos taurus
Type: enzyme
EC: 2.8.2.4
General function: Involved in estrone sulfotransferase activity
Specific function: Sulfotransferase that utilizes 3'-phospho-5'-adenylyl sulfate (PAPS) as sulfonate donor to catalyze the sulfate conjugation of estradiol and estrone. May play a role in the regulation of estrogen receptor activity by metabolizing free estradiol.

Pathways
Androgen and Estrogen Metabolism (SMP0087251); Estrone Metabolism (SMP0087272); Sulfate/Sulfite Metabolism (SMP0087216)

Associated metabolites
Adenosine 3',5'-diphosphate; Estrone; Phosphoadenosine phosphosulfate; Estrone sulfate

Protein: Estrogen sulfotransferase (gene SULT1E1, UniProt P19217, BMDBP00378)